Lipoprotein biosynthesis (diacylglyceryl transfer) in Bartonella quintana (strain Toulouse) (Rochalimaea quintana)

Class: Protein modification

Member: Phosphatidylglycerol--prolipoprotein diacylglyceryl transferase, gene lgt (BQ03340), UniProt Q6G0F4, EC 2.5.1.145
  L-cysteinyl-[prolipoprotein] + a 1,2-diacyl-sn-glycero-3-phospho-(1'-sn-glycerol) = an S-1,2-diacyl-sn-glyceryl-L-cysteinyl-[prolipoprotein] + sn-glycerol 1-phosphate + H(+) [RHEA:56712]
  Location: Cell inner membrane; Multi-pass membrane protein
  Evidence for the pathway: by sequence model
